# CFAP144
Organism: Homo sapiens
Identifier: A6NL82
Protein name: Cilia- and flagella-associated protein 144

Regulation collected from pathway and interaction resources:
1. TP53 (Cellular tumor antigen p53) regulates transcription of CFAP144 [PAZAR, ReMap, DoRothEA confidence B; PMID 21394211]

Intercellular roles and location: intracellular